Pathway figure: Different types of reactions to E7386 among colorectal cancer patient-derived organoids and corresponding CAFs
Paper: Different types of reactions to E7386 among colorectal cancer patient-derived organoids and corresponding CAFs. Toshio Imai, et al. Oncol Lett. 2022 Jul;24(1):221. PMC9178669, F4

Caption: Quantified levels of metabolites produced by the pentose phosphate pathway, glycolysis and TCA cycle after treatment with E7386 in CRC organoids. Quantified levels of metabolites involved in central carbon metabolism. Average metabolite concentrations (nmol/g DNA) in organoids treated with E7386 at concentrations of 0, 30 and 100 nM superimposed onto a metabolic pathway map. Pathways included glycolysis, pentose phosphate and the Kreb's cycle pathways. *P<0.05, **P<0.01 and ***P<0.001. The color of asterisks represents significance compared to the corresponding 0 nM controls in case 21 (red), case 28 (green) or case 32 (black). Data are presented as the mean ± SD. N.D., the metabolite concentration was below the detection limit of the analysis; TCA, tricarboxylic acid; CRC, colorectal cancer.
